Aflatoxin B1
Cyprinus carpio, Comparative Toxicogenomics Database, MeSH D016604

Effects on cell and tissue processes:
- Aflatoxin B1 metabolite results in increased micronucleus organization, in Brain, Cells, Cultured (PMID 32700163)
